Reaction: NADP(+) (CHEBI:18009) + D-threo-isocitrate(3-) (CHEBI:15562) => 2-oxoglutarate(2-) (CHEBI:16810) + NADPH (CHEBI:16474) + carbon dioxide (CHEBI:16526)

Catalytic residues:
- Tyr160 (Tyr160 in PDB 5icd chain A, CATH 3.40.718.10): electrostatic stabiliser, hydrogen bond donor, proton acceptor, proton donor, proton relay
- Asp307 (Asp307 in PDB 5icd chain A, CATH 3.40.718.10): metal ligand
- Asp283 (Asp283 in PDB 5icd chain A, CATH 3.40.718.10): electrostatic stabiliser, proton acceptor, proton donor
- Lys230 (Lys230 in PDB 5icd chain A, CATH 3.40.718.10): electrostatic stabiliser, proton acceptor, proton donor, proton relay

Mechanism proposal 1 (rating 3 of 3): Asp283AA activates is hydrogen bonded to both Lys230 and Tyr160. In this mechanism Asp activates the Lys to act as the general base in the first step and the Tyr to be the general acid in the last step. The hydride transfer from substrate to NADP+ is concerted with the initial deprotonation. The second half of the reaction involves decarboxylation from C2, forming an enolate which is stabilised by the divalent cation and proximal positively charged residues. This intermediate then undergoes a rearrangement to form the final product with Tyr as the general acid.
Step 1. Asp283AA deprotonates Lys230, which deprotonates the C2-OH, which causes the elimination of a hydride ion, which adds to NADP.
Step 2. The intermediate decarboxylates, with concomitant double bond rearrangement.
Step 3. The oxyanion formed collapses, with concomitant deprotonation of Tyr160A, in turn re-protonated by Asp238AA
Chemical components: intermediate terminated, bimolecular elimination, overall product formed, hydride transfer, aromatic bimolecular nucleophilic addition, unimolecular elimination by the conjugate base, intermediate collapse, assisted keto-enol tautomerisation, decarboxylation, overall reactant used, intermediate formation, proton transfer
References: doi:10.1021/acscatal.5b01928; (PMID:19935646)

Mechanism proposal 2 (rating 2 of 3): Asp283AA acts as the base towards isocitrate C1-OH, initiating simultaneous hydride transfer to NADP+ while forming a carbonyl at this position. The second half of the reaction involves decarboxylation from C2, forming an enolate which is stabilised by the divalent cation and proximal positively charged residues. This intermediate then undergoes a rearrangement to form the C2-carbonyl and form alpha-ketoglutarate.
Step 1. Asp283AA deprotonates the C2-OH, which causes the elimination of a hydride ion, which adds to NADP.
Step 2. The intermediate decarboxylates, with concomitant double bond rearrangement.
Step 3. The oxyanion formed collapses, with concomitant deprotonation of Lys230B.
Step 4. Lys230AA deprotonates Asp283AA in an inferred return step.
Chemical components: intermediate terminated, overall reactant used, inferred reaction step, overall product formed, native state of enzyme regenerated, hydride transfer, aromatic bimolecular nucleophilic addition, unimolecular elimination by the conjugate base, intermediate collapse, assisted keto-enol tautomerisation, decarboxylation, bimolecular elimination, intermediate formation, proton transfer
References: (PMID:7819221); (PMID:11284679); (PMID:15576556); (PMID:18552125); (PMID:19636000); (PMID:3112144); (PMID:8369299); (PMID:9739088); (PMID:1888729)

Mechanism proposal 3 (rating 1 of 3): Asp283AA acts as the base towards isocitrate C1-OH, the charged intermediate is well stabilised by the Mg(II) ion, the hydride transfer from the intermediate to NADP+, forming a carbonyl at the C1 position, occurs in a separate step. The second half of the reaction involves decarboxylation from C2, forming an enolate which is stabilised by the divalent cation and proximal positively charged residues. This intermediate then undergoes a rearrangement to form the C2-carbonyl and form alpha-ketoglutarate.
Step 1. Asp283AA deprotonates the C2-OH, the resulting anionic intermediate is well stabilised by the Mg(II) ion.
Step 2. A hydride ion is eliminated from the intermediate and adds to NADP.
Step 3. The intermediate decarboxylates, with concomitant double bond rearrangement.
Step 4. The oxyanion formed collapses, with concomitant deprotonation of Lys230B.
Step 5. Lys230AA deprotonates Asp283AA in an inferred return step.
Chemical components: intermediate terminated, inferred reaction step, bimolecular elimination, overall product formed, hydride transfer, native state of enzyme regenerated, aromatic bimolecular nucleophilic addition, unimolecular elimination by the conjugate base, intermediate collapse, assisted keto-enol tautomerisation, decarboxylation, overall reactant used, intermediate formation, proton transfer
References: (PMID:1888729)

The enzyme is isocitrate dehydrogenase (NADP+) (EC 1.1.1.42), M-CSA entry 7. Reference protein: icd (P08200) of Escherichia coli (strain K12).
Isocitrate dehydrogenase (ICD) is a crucial enzyme in the TCA cycle. Reversible inactivation of the enzyme by phosphorylation at Ser113 regulates metabolic switching from the TCA cycle to the glyoxylate pathway, which is adopted by bacteria, fungi and plants in the absence of a "complex" carbon source such as glucose. In humans, specific mutations within ICD are found in several forms of brain tumour, with some specificity between pathologies. Mutations in ICD are detected in almost all forms of secondary glioblastoma which form from lower-grade glioma, but they are rarely found in primary high-grade glioblastoma multiforme. A correlation between the presence of a ICD mutation and increased life expectancy from secondary glioblastoma has been suggested [PMID:19636000].
